Arylsulfatase B (gene ARSB, UniProt P33727, HMDBP13959); also called ASB, N-acetylgalactosamine-4-sulfatase, G4S

Organism: Felis catus
EC: 3.1.6.12
Specific function: Removes sulfate groups from chondroitin-4-sulfate (C4S) and regulates its degradation (By similarity). Involved in the regulation of cell adhesion, cell migration and invasion in colonic epithelium (By similarity). In the central nervous system, is a regulator of neurite outgrowth and neuronal plasticity, acting through the control of sulfate glycosaminoglycans and neurocan levels (By similarity).
Domains: Sulfatase (PF00884)

Reactions
reaction R07823 (experimental data)

Pathways
Glycosaminoglycan degradation (map00531); Lysosome (map04142)

Gene Ontology
Biological process: positive regulation of neuron projection development; regulation of epithelial cell migration; colon epithelial cell migration
Cellular component: cell surface; lysosome
Molecular function: metal ion binding; N-acetylgalactosamine-4-sulfatase activity

References
PMID 1427856, PMID 6794375